Pathway schematic of endothelial nitric oxide synthase (eNOS)–mediated vasodilation and RhoA/Rho kinase (ROCK)–mediated vasoconstriction in cutaneous vessels and the putative interactions between the two pathways
Altered Mechanisms of Thermoregulatory Vasoconstriction in Aged Human Skin. Caitlin S. Thompson-Torgerson, et al. Exerc Sport Sci Rev. ;36(3):122-127. PMC3756318, F3

Pathway schematic of endothelial nitric oxide synthase (eNOS)–mediated vasodilation and RhoA/Rho kinase (ROCK)–mediated vasoconstriction in cutaneous vessels and the putative interactions between the two pathways. A. Dilation occurs through eNOS activation, which catalyzes the conversion of l-arginine into nitric oxide (NO). Nitric oxide then binds to soluble guanylyl cyclase (GC) and increases cyclic GMP and cyclic GMP-dependent protein kinase (PKG) activity, ultimately resulting in cutaneous smooth muscle relaxation. Although arginase could potentially reduce NO production because it competes with eNOS for its substrate, arginase activity is negligible in young healthy vessels. Constriction through the RhoA/ROCK pathway occurs through RhoA/ROCK activation, which leads to the following: 1) a decrease in myosin light chain (MLC) phosphatase (MLCP) activity and 2) an increase in Ca2+-mediated MLC kinase (MLCK) activity via α2C-adrenoceptor translocation and norepinephrine binding (this pathway seems to be only active under cold conditions). Either the decrease in MLCP activity or the increase in MLCK activity leads to a net increase in MLC phosphorylation, ultimately resulting in smooth muscle contraction. B. When eNOS activity predominates in cutaneous vessels, NO drives dilation via its conventional pathway as well as through the anticonstrictor effects of PKG: directly deactivating RhoA and acting on both MLCP and MLCK to decrease the phosphorylation state of MLC. C. Cold-induced production of reactive oxygen species (ROS) activates RhoA/ROCK and leads to prolonged cutaneous constriction, which is mediated through ROCK’s established effects on MLCP and α2C translocation and possibly through its antidilator effects on the eNOS pathway. RhoA/ROCK can decrease NO bioavailability by decreasing eNOS transcription, translation, and activity and by activating arginase. It is likely that increases in ROS production may also quench NO before it can bind with soluble GC. Thus, cold- and age-induced increases in ROS production and RhoA/ROCK activity and decreases in NO production may perpetuate a cycle of proconstrictor activity by stimulating RhoA/ROCK and removing NO-mediated inhibition, respectively. Broken lines indicate inhibitory effects; continuous lines, stimulatory/activation effects.
